One subsystem of iEC1372_W3110, a genome-scale metabolic model of Escherichia coli str. K-12 substr. W3110: 54 reactions and 96 genes.
The model file names no subsystems; reactions are grouped by the subsystem or pathway that their identifiers have in BiGG, VMH, KEGG or MetaCyc, so a group may be only a fragment of its pathway.

- ADP [cytosol] + 4 H+ [periplasm] + Phosphate [cytosol] <=> ATP [cytosol] + H2O [cytosol] + 3 H+ [cytosol]. ATP synthase (four protons for one ATP) (periplasm) (EC 3.6.3.14), encoded by ((Y7U_RS18370 and Y7U_RS18365 and Y7U_RS18360) and (atpC and Y7U_RS18390 and Y7U_RS18385 and Y7U_RS18380 and Y7U_RS18375) and Y7U_RS18355) or ((Y7U_RS18370 and Y7U_RS18365 and Y7U_RS18360) and (atpC and Y7U_RS18390 and Y7U_RS18385 and Y7U_RS18380 and Y7U_RS18375)). MetaNetX MNXR96136.
- Gamma-butyrobetainyl-CoA + L-Carnitine <=> L-Carnitinyl-CoA + Gamma-butyrobetaine in the cytosol. Gamma-butyrobetainyl-CoA: carnitine CoA transferase (EC 2.8.3.21), encoded by Y7U_RS00200. Rhea 28420, 28418; KEGG R10644; MetaNetX MNXR96894.
- L-Carnitine + Crotonobetainyl-CoA <=> L-Carnitinyl-CoA + Crotonobetaine in the cytosol. Crotonobetainyl-CoA: carnitine CoA transferase (EC 2.8.3.21), encoded by Y7U_RS00200. Rhea 28527, 28529; KEGG R10643; MetaNetX MNXR96899.
- L-Carnitinyl-CoA <=> D-carnitinyl-CoA in the cytosol. Carnitine-CoA racemase (EC 5.1.1), encoded by Y7U_RS00190. Rhea 30541, 30542; MetaNetX MNXR96896.
- L-Carnitinyl-CoA <=> Crotonobetainyl-CoA + H2O in the cytosol. Carnityl-CoA dehydratse (EC 4.2.1.149), encoded by Y7U_RS00190. Rhea 28339, 28341; KEGG R10675; MetaNetX MNXR96900.
- ATP + CoA + Crotonobetaine => ADP + Crotonobetainyl-CoA + Phosphate in the cytosol. Crotonobetaine-CoA Ligase, encoded by caiC. Rhea 30081, 30079; MetaNetX MNXR96937.
- 2 H+ [cytosol] + 0.5 O2 [cytosol] + Ubiquinol-8 [cytosol] => H2O [cytosol] + 2 H+ [periplasm] + Ubiquinone-8 [cytosol]. Cytochrome oxidase bd (ubiquinol-8: 2 protons) (periplasm), encoded by (Y7U_RS05080 and Y7U_RS05085) or (Y7U_RS03810 and Y7U_RS03815). MetaNetX MNXR97031.
- 4 H+ [cytosol] + 0.5 O2 [cytosol] + Ubiquinol-8 [cytosol] => H2O [cytosol] + 4 H+ [periplasm] + Ubiquinone-8 [cytosol]. Cytochrome oxidase bo3 (ubiquinol-8: 4 protons) (periplasm), encoded by Y7U_RS02210 and Y7U_RS02215 and Y7U_RS02220 and Y7U_RS02225. MetaNetX MNXR97036.
- ATP + CoA + D-Carnitine => ADP + D-carnitinyl-CoA + Phosphate in the cytosol. D-Carnitine-CoA Ligase, encoded by caiC. Rhea 30544, 30543; MetaNetX MNXR96901.
- ATP + CoA + L-Carnitine => ADP + L-Carnitinyl-CoA + Phosphate in the cytosol. Carnitine-CoA Ligase, encoded by caiC. MetaNetX MNXR96895.
- Formate [periplasm] + 2 H+ [cytosol] + Ubiquinone-8 [cytosol] => CO2 [periplasm] + H+ [periplasm] + Ubiquinol-8 [cytosol]. Formate dehydrogenase (quinone-8) (periplasm), encoded by (Y7U_RS17590 and Y7U_RS17585 and Y7U_RS17580) or (Y7U_RS07745 and Y7U_RS07750 and Y7U_RS07755). Rhea 29077, 29075; MetaNetX MNXR99478.
- Glycerol 3-phosphate + Ubiquinone-8 => Dihydroxyacetone phosphate + Ubiquinol-8 in the cytosol. Glycerol-3-phosphate dehydrogenase (ubiquinone-8), encoded by (glpA and Y7U_RS11740 and glpC) or glpD. Rhea 28753, 28752; MetaNetX MNXR99880.
- D-Glucose [periplasm] + H2O [periplasm] + Ubiquinone-8 [cytosol] => D-Gluconate [periplasm] + H+ [periplasm] + Ubiquinol-8 [cytosol]. Glucose dehydrogenase (ubiquinone-8 as acceptor) (periplasm), encoded by Y7U_RS00630 or Y7U_RS04350. MetaNetX MNXR100177.
- H+ + NADH + Ubiquinone-8 => NAD+ + Ubiquinol-8 in the cytosol. NADH dehydrogenase (ubiquinone-8 ), encoded by Y7U_RS05785. Rhea 29109, 29107; MetaNetX MNXR101872.
- 4 H+ [cytosol] + NADH [cytosol] + Ubiquinone-8 [cytosol] => 3 H+ [periplasm] + NAD+ [cytosol] + Ubiquinol-8 [cytosol]. NADH dehydrogenase (ubiquinone-8 & 3 protons) (periplasm) (EC 1.6.5.3), encoded by Y7U_RS11920 and Y7U_RS11925 and Y7U_RS11930 and Y7U_RS11935 and Y7U_RS11940 and Y7U_RS11945 and Y7U_RS11950 and Y7U_RS11955 and Y7U_RS11960 and Y7U_RS11965 and Y7U_RS11970 and Y7U_RS11975 and Y7U_RS11980. MetaNetX MNXR101864.
- H+ + NADPH + Ubiquinone-8 => NADP+ + Ubiquinol-8 in the cytosol. NADPH Quinone Reductase (Ubiquinone-8), encoded by Y7U_RS15700. Rhea 29114, 29112; MetaNetX MNXR101891.
- 2 H+ [cytosol] + Nitrate [cytosol] + Ubiquinol-8 [cytosol] => H2O [cytosol] + 2 H+ [periplasm] + Nitrite [cytosol] + Ubiquinone-8 [cytosol]. Nitrate reductase (Ubiquinol-8) (periplasm), encoded by (narI and Y7U_RS07705 and narH and narZ) or (narZ and narH and Y7U_RS06410 and narI). Rhea 29149, 29148; MetaNetX MNXR101986.
- 5 H+ + 3 NADH + Nitrite => 2 H2O + 3 NAD+ + Ammonium in the cytosol. Nitrite Reductase (NADH) (EC 1.7.1.4, 1.7.1.15), encoded by Y7U_RS20370 and nirD. Rhea 24629, 24628; KEGG R00787; MetaNetX MNXR102062.
- NAD+ + NADPH => NADH + NADP+ in the cytosol. NAD transhydrogenase (EC 1.6.1.3, 1.6.1.2, 1.6.1.1), encoded by Y7U_RS17220 or (pntB and pntA). Rhea 11692, 11695; KEGG R00112; MetaNetX MNXR101898.
- ATP + Diphosphate <=> ADP + Inorganic triphosphate in the cytosol. Polyphosphate kinase, encoded by Y7U_RS13040.
- ATP + Phosphate <=> ADP + Diphosphate in the cytosol. Polyphosphate kinase, encoded by Y7U_RS13040.
- 2 H+ [periplasm] + NADH [cytosol] + NADP+ [cytosol] => 2 H+ [cytosol] + NAD+ [cytosol] + NADPH [cytosol]. NAD(P) transhydrogenase (periplasm) (EC 1.6.1.1), encoded by pntB and pntA. MetaNetX MNXR104805.
- Ubiquinone-8 + Succinate => Fumarate + Ubiquinol-8 in the cytosol. Succinate dehydrogenase (irreversible), encoded by sdhC and sdhD and sdhA and sdhB. Rhea 29190, 29189; MetaNetX MNXR99641.
- 2 O2 + Ubiquinol-8 => 2 H+ + 2 Superoxide anion + Ubiquinone-8 in the cytosol. Quinol monooxygenase (Ubiquinol-8), encoded by Y7U_RS15705. Rhea 29176, 29178; MetaNetX MNXR103392.
- H+ + NADPH + Oxidized thioredoxin => NADP+ + Reduced thioredoxin in the cytosol. Thioredoxin reductase (NADPH) (EC 1.8.1.9, 1.6.4.5), encoded by (trxA and Y7U_RS04615) or (Y7U_RS04615 and Y7U_RS13480). KEGG R02016; MetaNetX MNXR104766.
- L-Lactate + Ubiquinone-8 => Pyruvate + Ubiquinol-8 in the cytosol. L-Lactate dehydrogenase (ubiquinone) (EC 1.1.2.3), encoded by lldD. MetaNetX MNXR101273.
- H2O + Pyruvate + Ubiquinone-8 => Acetate + CO2 + Ubiquinol-8 in the cytosol. Pyruvate oxidase, encoded by Y7U_RS04525. Rhea 29168, 29170; MetaNetX MNXR103067.
- Hydrogen [cytosol] + 2 H+ [cytosol] + Ubiquinone-8 [cytosol] => 2 H+ [periplasm] + Ubiquinol-8 [cytosol]. Hydrogenase (ubiquinone-8: 2 protons) (periplasm), encoded by (Y7U_RS05050 and Y7U_RS05055 and Y7U_RS05060) or (Y7U_RS15535 and Y7U_RS15540 and Y7U_RS15545 and Y7U_RS15550) or (Y7U_RS14130 and Y7U_RS14135 and hycE and hycD and Y7U_RS14150 and Y7U_RS14155). Rhea 29062, 29061; MetaNetX MNXR100753.
- L-Lactate + Ubiquinone-8 => Pyruvate + Ubiquinol-8 in the cytosol. L-Lactate dehydrogenase (ubiquinone) (EC 1.1.2.3), encoded by lldD or (Y7U_RS01585 and Y7U_RS01590 and Y7U_RS01595). MetaNetX MNXR101273.
- D-Lactate + Ubiquinone-8 => Pyruvate + Ubiquinol-8 in the cytosol. D-lactate dehydrogenase, encoded by Y7U_RS11145. Rhea 29081, 29080; MetaNetX MNXR101039.
- 2 H+ [cytosol] + Menaquinol 8 [cytosol] + 0.5 O2 [cytosol] => H2O [cytosol] + 2 H+ [periplasm] + Menaquinone 8 [cytosol]. Cytochrome oxidase bd (menaquinol-8: 2 protons) (periplasm), encoded by Y7U_RS05080 and Y7U_RS05085. MetaNetX MNXR97032.
- Formate [periplasm] + 2 H+ [cytosol] + Menaquinone 8 [cytosol] => CO2 [periplasm] + H+ [periplasm] + Menaquinol 8 [cytosol]. Formate Dehydrogenase (menaquinone-8) (periplasm), encoded by (Y7U_RS07745 and Y7U_RS07750 and Y7U_RS07755) or (Y7U_RS17590 and Y7U_RS17585 and Y7U_RS17580). MetaNetX MNXR99480.
- Dimethyl sulfoxide + Menaquinol 8 => Dimethyl sulfide + H2O + Menaquinone 8 in the cytosol. Dimethyl sulfoxide reductase (Menaquinol 8), encoded by (Y7U_RS08320 and Y7U_RS08325 and Y7U_RS08330 and Y7U_RS08335) or (Y7U_RS04645 and Y7U_RS04650 and Y7U_RS04655). Rhea 29206, 29203; MetaNetX MNXR97529.
- Glycerol 3-phosphate + Menaquinone 8 => Dihydroxyacetone phosphate + Menaquinol 8 in the cytosol. Glycerol-3-phosphate dehydrogenase (menaquinone-8), encoded by glpA and Y7U_RS11740 and glpC. Rhea 29223, 29226; MetaNetX MNXR99881.
- Dimethyl sulfoxide [periplasm] + Menaquinol 8 [cytosol] => Dimethyl sulfide [periplasm] + H2O [periplasm] + Menaquinone 8 [cytosol]. Dimethyl sulfoxide reductase (Menaquinol 8) (periplasm), encoded by Y7U_RS09830 and Y7U_RS09835. MetaNetX MNXR97530.
- H+ + Menaquinone 8 + NADH => Menaquinol 8 + NAD+ in the cytosol. NADH dehydrogenase (menaquinone-8 & 0 protons), encoded by Y7U_RS05785. Rhea 29243, 29246; MetaNetX MNXR101863.
- 2 H+ [cytosol] + Menaquinol 8 [cytosol] + Nitrate [cytosol] => H2O [cytosol] + 2 H+ [periplasm] + Menaquinone 8 [cytosol] + Nitrite [cytosol]. Nitrate reductase (Menaquinol-8) (periplasm), encoded by (narI and Y7U_RS07705 and narH and narZ) or (narZ and narH and Y7U_RS06410 and narI). Rhea 29141, 29142; MetaNetX MNXR101988.
- H+ + Menaquinone 8 + NADPH => Menaquinol 8 + NADP+ in the cytosol. NADPH Quinone Reductase (Menaquinone-8), encoded by Y7U_RS15700. Rhea 29116, 29115; MetaNetX MNXR101892.
- H+ + Menaquinol 8 + Trimethylamine N-oxide => H2O + Menaquinone 8 + Trimethylamine in the cytosol. Trimethylamine N-oxide reductase (menaquinol 8), encoded by (Y7U_RS04645 and Y7U_RS04650 and Y7U_RS04655) or (Y7U_RS08320 and Y7U_RS08325 and Y7U_RS08330 and Y7U_RS08335). Rhea 29281, 29282; MetaNetX MNXR104878.
- L-Lactate + Menaquinone 8 => Menaquinol 8 + Pyruvate in the cytosol. L-Lactate dehydrogenase (menaquinone) (EC 1.1.2.3), encoded by lldD. MetaNetX MNXR101275.
- H+ [periplasm] + Menaquinol 8 [cytosol] + Trimethylamine N-oxide [periplasm] => H2O [periplasm] + Menaquinone 8 [cytosol] + Trimethylamine [periplasm]. Trimethylamine N-oxide reductase (menaquinol 8) (periplasm), encoded by (Y7U_RS05185 and Y7U_RS05190) or (Y7U_RS09830 and Y7U_RS09835). MetaNetX MNXR104879.
- 4 H+ [cytosol] + Menaquinone 8 [cytosol] + NADH [cytosol] => 3 H+ [periplasm] + Menaquinol 8 [cytosol] + NAD+ [cytosol]. NADH dehydrogenase (menaquinone-8 & 3 protons) (periplasm) (EC 1.6.5.3), encoded by Y7U_RS11920 and Y7U_RS11925 and Y7U_RS11930 and Y7U_RS11935 and Y7U_RS11940 and Y7U_RS11945 and Y7U_RS11950 and Y7U_RS11955 and Y7U_RS11960 and Y7U_RS11965 and Y7U_RS11970 and Y7U_RS11975 and Y7U_RS11980. MetaNetX MNXR101865.
- Menaquinol 8 + 2 O2 => 2 H+ + Menaquinone 8 + 2 Superoxide anion in the cytosol. Quinol monooxygenase (menaquinol 8), encoded by Y7U_RS15705. Rhea 29186, 29184; MetaNetX MNXR103393.
- Hydrogen [cytosol] + 2 H+ [cytosol] + Menaquinone 8 [cytosol] => 2 H+ [periplasm] + Menaquinol 8 [cytosol]. Hydrogenase (menaquinone8: 2 protons) (periplasm), encoded by (Y7U_RS05050 and Y7U_RS05055 and Y7U_RS05060) or (Y7U_RS15535 and Y7U_RS15540 and Y7U_RS15545 and Y7U_RS15550). Rhea 29052, 29051; MetaNetX MNXR100754.
- L-Lactate + Menaquinone 8 => Menaquinol 8 + Pyruvate in the cytosol. L-Lactate dehydrogenase (menaquinone) (EC 1.1.2.3), encoded by lldD or (Y7U_RS01585 and Y7U_RS01590 and Y7U_RS01595). MetaNetX MNXR101275.
- 2-Demethylmenaquinol 8 [cytosol] + Dimethyl sulfoxide [periplasm] => 2-Demethylmenaquinone 8 [cytosol] + Dimethyl sulfide [periplasm] + H2O [periplasm]. Dimethyl sulfoxide reductase (Demethylmenaquinol 8) (periplasm), encoded by Y7U_RS09830 and Y7U_RS09835. MetaNetX MNXR97532.
- 2-Demethylmenaquinone 8 + Glycerol 3-phosphate => 2-Demethylmenaquinol 8 + Dihydroxyacetone phosphate in the cytosol. Glycerol-3-phosphate dehydrogenase (demethylmenaquinone-8) (EC 1.1.99.5), encoded by glpA and Y7U_RS11740 and glpC. MetaNetX MNXR99882.
- 2-Demethylmenaquinol 8 + Dimethyl sulfoxide => 2-Demethylmenaquinone 8 + Dimethyl sulfide + H2O in the cytosol. Dimethyl sulfoxide reductase (Demethylmenaquinol 8), encoded by Y7U_RS04645 and Y7U_RS04650 and Y7U_RS04655. Rhea 30589, 30587; MetaNetX MNXR97531.
- 2-Demethylmenaquinone 8 + H+ + NADH => 2-Demethylmenaquinol 8 + NAD+ in the cytosol. NADH dehydrogenase (demethylmenaquinone-8 & 0 protons), encoded by Y7U_RS05785. Rhea 30509, 30510; MetaNetX MNXR101876.
- 2-Demethylmenaquinol 8 + H+ + Trimethylamine N-oxide => 2-Demethylmenaquinone 8 + H2O + Trimethylamine in the cytosol. Trimethylamine N-oxide reductase (demethylmenaquinol 8), encoded by Y7U_RS04645 and Y7U_RS04650 and Y7U_RS04655. Rhea 30583, 30586; MetaNetX MNXR104880.
- 2-Demethylmenaquinone 8 [cytosol] + 4 H+ [cytosol] + NADH [cytosol] => 2-Demethylmenaquinol 8 [cytosol] + 3 H+ [periplasm] + NAD+ [cytosol]. NADH dehydrogenase (demethylmenaquinone-8 & 3 protons) (periplasm) (EC 1.6.5.3), encoded by Y7U_RS11920 and Y7U_RS11925 and Y7U_RS11930 and Y7U_RS11935 and Y7U_RS11940 and Y7U_RS11945 and Y7U_RS11950 and Y7U_RS11955 and Y7U_RS11960 and Y7U_RS11965 and Y7U_RS11970 and Y7U_RS11975 and Y7U_RS11980. MetaNetX MNXR101866.
- 2-Demethylmenaquinol 8 [cytosol] + H+ [periplasm] + Trimethylamine N-oxide [periplasm] => 2-Demethylmenaquinone 8 [cytosol] + H2O [periplasm] + Trimethylamine [periplasm]. Trimethylamine N-oxide reductase (demethylmenaquinol 8) (periplasm), encoded by (Y7U_RS05185 and Y7U_RS05190) or (Y7U_RS09830 and Y7U_RS09835). MetaNetX MNXR104881.
- 2-Demethylmenaquinone 8 + H+ + NADPH => 2-Demethylmenaquinol 8 + NADP+ in the cytosol. NADPH Quinone Reductase (2-Demethylmenaquinone-8), encoded by Y7U_RS15700. Rhea 30511, 30513; MetaNetX MNXR101893.
- 2-Demethylmenaquinone 8 [cytosol] + Hydrogen [cytosol] + 2 H+ [cytosol] => 2-Demethylmenaquinol 8 [cytosol] + 2 H+ [periplasm]. Hydrogenase (Demethylmenaquinone-8: 2 protons) (periplasm) (EC 1.18.99.1), encoded by (Y7U_RS05050 and Y7U_RS05055 and Y7U_RS05060) or (Y7U_RS15535 and Y7U_RS15540 and Y7U_RS15545 and Y7U_RS15550). MetaNetX MNXR100755.

Subsystem: Oxidative Phosphorylation